Herbal medicine on the extrinsic pathway of apoptosis
Apoptosis Exerts a Vital Role in the Treatment of Colitis-Associated Cancer by Herbal Medicine. Ruimin Tian, et al. Front Pharmacol. 2020;11:438. PMC7199713, F2

Effects of herbal medicine on the extrinsic pathway of apoptosis.

Text mining of the figure suggests these Homo sapiens genes: FAS, TRADD, CDC25C, MYD88, FADD, CDK1, XIAP, PDK1, CDK2
